# Sinus Node Dysfunction (disorder)
Organism: Homo sapiens
Source: DisGeNet, disease

Members (4):
CACNA1D, KCNJ5, MYH6, POMC